Curated chemical-gene interactions, Comparative Toxicogenomics Database (part 2 of 3)
Organism: Danio rerio

- [the compound co-treated with Benzo(a)pyrene] results in increased expression of DHRS13A.1 mRNA (PMID 35412187)
- [the compound co-treated with Benzo(a)pyrene] results in increased expression of DHRS13A.3 mRNA (PMID 35412187)
- [the compound co-treated with Benzo(a)pyrene] results in increased expression of DHRS13L1 mRNA (PMID 35412187)
- [the compound co-treated with Benzo(a)pyrene] results in increased expression of DIO1 mRNA (PMID 35412187)
- [the compound co-treated with Benzo(a)pyrene] results in increased expression of DNAJC4 mRNA (PMID 35412187)
- [the compound co-treated with Benzo(a)pyrene] results in decreased expression of DNASE2 mRNA (PMID 35412187)
- [the compound co-treated with Benzo(a)pyrene] results in decreased expression of DRAM1 mRNA (PMID 35412187)
- [the compound co-treated with Benzo(a)pyrene] results in increased expression of DRD4B mRNA (PMID 35412187)
- [the compound co-treated with Benzo(a)pyrene] results in decreased expression of DUSP2 mRNA (PMID 35412187)
- [the compound co-treated with Benzo(a)pyrene] results in increased expression of EEVS mRNA (PMID 35412187)
- [the compound co-treated with Benzo(a)pyrene] results in decreased expression of EGR4 mRNA (PMID 35412187)
- Folic Acid inhibits the reaction [the compound results in decreased expression of ELAVL3 mRNA] (PMID 32369106)
- [the compound co-treated with Benzo(a)pyrene] results in increased expression of ELOVL4B mRNA (PMID 35412187)
- [the compound co-treated with Benzo(a)pyrene] results in increased expression of EPHX1 mRNA (PMID 35412187)
- [the compound co-treated with Benzo(a)pyrene] results in increased expression of EPS8L3B mRNA (PMID 35412187)
- [the compound co-treated with Benzo(a)pyrene] results in increased expression of ERFL3 mRNA (PMID 35412187)
- [the compound co-treated with Benzo(a)pyrene] results in increased expression of ETFDH mRNA (PMID 35412187)
- [the compound co-treated with Benzo(a)pyrene] results in increased expression of ETV5B mRNA (PMID 35412187)
- [the compound co-treated with Benzo(a)pyrene] results in increased expression of FABP10A mRNA (PMID 35412187)
- [the compound co-treated with Benzo(a)pyrene] results in increased expression of FABP6 mRNA (PMID 35412187)
- [the compound co-treated with Benzo(a)pyrene] results in increased expression of FAIM2B mRNA (PMID 35412187)
- [the compound co-treated with Benzo(a)pyrene] results in increased expression of FAM20A mRNA (PMID 35412187)
- [the compound co-treated with Benzo(a)pyrene] results in increased expression of FAM210B mRNA (PMID 35412187)
- [the compound co-treated with Benzo(a)pyrene] results in decreased expression of FBXO25 mRNA (PMID 35412187)
- [the compound co-treated with Benzo(a)pyrene] results in increased expression of FBXO30A mRNA (PMID 35412187)
- [the compound co-treated with Benzo(a)pyrene] results in decreased expression of FCER1G mRNA (PMID 35412187)
- [the compound co-treated with Benzo(a)pyrene] results in decreased expression of FCER1GL mRNA (PMID 35412187)
- [2-methyl-2H-pyrazole-3-carboxylic acid (2-methyl-4-o-tolylazophenyl)amide inhibits the reaction [the compound co-treated with Benzo(a)pyrene]] which results in increased expression of FECH mRNA (PMID 35412187)
- [Deferoxamine inhibits the reaction [the compound co-treated with Benzo(a)pyrene]] which results in increased expression of FECH mRNA (PMID 35412187)
- [the compound co-treated with Benzo(a)pyrene] results in increased expression of FECH mRNA (PMID 35412187)
- [the compound co-treated with Benzo(a)pyrene] results in decreased expression of FES mRNA (PMID 35412187)
- FGF8 mRNA inhibits the reaction [[the compound co-treated with arachidonyl-2-chloroethylamide] results in decreased expression of GAD1 mRNA] (PMID 32472575)
- [the compound co-treated with Benzo(a)pyrene] results in decreased expression of FGL2A mRNA (PMID 35412187)
- [the compound co-treated with Benzo(a)pyrene] results in increased expression of FHL2B mRNA (PMID 35412187)
- [the compound co-treated with Benzo(a)pyrene] results in decreased expression of FLI1RS mRNA (PMID 35412187)
- [the compound co-treated with Benzo(a)pyrene] results in decreased expression of FMNL1B mRNA (PMID 35412187)
- [the compound co-treated with Benzo(a)pyrene] results in decreased expression of FOSAA mRNA (PMID 35412187)
- [the compound co-treated with Benzo(a)pyrene] results in decreased expression of FOSAB mRNA (PMID 35412187)
- [the compound co-treated with Benzo(a)pyrene] results in increased expression of FOXQ1A mRNA (PMID 35412187)
- [the compound co-treated with Benzo(a)pyrene] results in increased expression of FOXQ1B mRNA (PMID 35412187)
- [Deferoxamine inhibits the reaction [the compound co-treated with Benzo(a)pyrene]] which results in increased expression of FTH1A mRNA (PMID 35412187)
- [the compound co-treated with Benzo(a)pyrene] results in increased expression of FTH1A mRNA (PMID 35412187)
- [the compound co-treated with Benzo(a)pyrene] results in increased expression of FTHL30 mRNA (PMID 35412187)
- [the compound co-treated with Benzo(a)pyrene] results in increased expression of FUT9D mRNA (PMID 35412187)
- [the compound co-treated with Benzo(a)pyrene] results in decreased expression of FYB1B mRNA (PMID 35412187)
- [the compound co-treated with Benzo(a)pyrene] results in increased expression of G6PCA.2 mRNA (PMID 35412187)
- [the compound co-treated with Benzo(a)pyrene] results in increased expression of GABRG3 mRNA (PMID 35412187)
- [the compound co-treated with arachidonyl-2-chloroethylamide] results in decreased expression of GAD1 mRNA (PMID 32472575)
- Folic Acid inhibits the reaction [the compound results in decreased expression of GATA1A mRNA] (PMID 32369106)
- [the compound co-treated with Benzo(a)pyrene] results in increased expression of GCDHA mRNA (PMID 35412187)
- [the compound co-treated with Benzo(a)pyrene] results in decreased expression of GCM2 mRNA (PMID 35412187)
- [the compound co-treated with Benzo(a)pyrene] results in increased expression of GGT1A mRNA (PMID 35412187)
- [the compound co-treated with Benzo(a)pyrene] results in decreased expression of GJA12.1 mRNA (PMID 35412187)
- [the compound co-treated with Benzo(a)pyrene] results in decreased expression of GJA13.1 mRNA (PMID 35412187)
- [the compound co-treated with Benzo(a)pyrene] results in decreased expression of GJA13.2 mRNA (PMID 35412187)
- [the compound co-treated with Benzo(a)pyrene] results in increased expression of GNGT2B mRNA (PMID 35412187)
- [the compound co-treated with Benzo(a)pyrene] results in decreased expression of GPR78A mRNA (PMID 35412187)
- [the compound co-treated with Benzo(a)pyrene] results in increased expression of GPX3 mRNA (PMID 35412187)
- [the compound co-treated with Benzo(a)pyrene] results in decreased expression of GRAP2B mRNA (PMID 35412187)
- [the compound co-treated with Benzo(a)pyrene] results in increased expression of GRIK1B mRNA (PMID 35412187)
- [the compound co-treated with Benzo(a)pyrene] results in decreased expression of GRNA.1 mRNA (PMID 35412187)
- [the compound co-treated with Benzo(a)pyrene] results in increased expression of GSS mRNA (PMID 35412187)
- [the compound co-treated with Benzo(a)pyrene] results in increased expression of GSTO1 mRNA (PMID 35412187)
- [the compound co-treated with Benzo(a)pyrene] results in increased expression of GSTO2 mRNA (PMID 35412187)
- [the compound co-treated with Benzo(a)pyrene] results in increased expression of GSTP1 mRNA (PMID 35412187)
- [the compound co-treated with Benzo(a)pyrene] results in decreased expression of GUCA1G mRNA (PMID 35412187)
- [the compound co-treated with Benzo(a)pyrene] results in increased expression of GUCA2B mRNA (PMID 35412187)
- [the compound co-treated with Benzo(a)pyrene] results in increased expression of HACD2 mRNA (PMID 35412187)
- [the compound co-treated with Benzo(a)pyrene] results in increased expression of HAPLN1A mRNA (PMID 35412187)
- [the compound co-treated with Benzo(a)pyrene] results in decreased expression of HCK mRNA (PMID 35412187)
- [the compound co-treated with Benzo(a)pyrene] results in increased expression of HEBP2 mRNA (PMID 35412187)
- [the compound co-treated with Benzo(a)pyrene] results in increased expression of HHIPL1 mRNA (PMID 35412187)
- [the compound co-treated with Benzo(a)pyrene] results in increased expression of HMOX2A mRNA (PMID 35412187)
- [the compound co-treated with Benzo(a)pyrene] results in increased expression of HPCAL4 mRNA (PMID 35412187)
- [the compound co-treated with Benzo(a)pyrene] results in decreased expression of HPXB mRNA (PMID 35412187)
- [the compound co-treated with Benzo(a)pyrene] results in increased expression of HS3ST3B1A mRNA (PMID 35412187)
- [the compound co-treated with Benzo(a)pyrene] results in increased expression of HS3ST3L mRNA (PMID 35412187)
- sodium arsenite promotes the reaction [the compound results in increased expression of HSPA5 mRNA] (PMID 29361514)
- [the compound co-treated with Benzo(a)pyrene] results in increased expression of HSPB1 mRNA (PMID 35412187)
- [the compound co-treated with Benzo(a)pyrene] results in decreased expression of IER2B mRNA (PMID 35412187)
- [the compound co-treated with Benzo(a)pyrene] results in increased expression of IGFBP1A mRNA (PMID 35412187)
- [the compound co-treated with Benzo(a)pyrene] results in increased expression of IGFBP1B mRNA (PMID 35412187)
- [the compound co-treated with Benzo(a)pyrene] results in increased expression of IGSF21B mRNA (PMID 35412187)
- [the compound co-treated with Benzo(a)pyrene] results in decreased expression of IL13RA2 mRNA (PMID 35412187)
- [the compound co-treated with Benzo(a)pyrene] results in decreased expression of IL15RA mRNA (PMID 35412187)
- [the compound co-treated with Benzo(a)pyrene] results in decreased expression of IL2RGA mRNA (PMID 35412187)
- [2-methyl-2H-pyrazole-3-carboxylic acid (2-methyl-4-o-tolylazophenyl)amide inhibits the reaction [the compound co-treated with Benzo(a)pyrene]] which results in increased expression of IL6 mRNA (PMID 35412187)
- [Deferoxamine inhibits the reaction [the compound co-treated with Benzo(a)pyrene]] which results in increased expression of IL6 mRNA (PMID 35412187)
- [the compound co-treated with Benzo(a)pyrene] results in increased expression of IL6 mRNA (PMID 35412187)
- [the compound co-treated with Benzo(a)pyrene] results in decreased expression of INPPL1A mRNA (PMID 35412187)
- [the compound co-treated with Benzo(a)pyrene] results in increased expression of INSIG1 mRNA (PMID 35412187)
- [the compound co-treated with Benzo(a)pyrene] results in decreased expression of IRF1B mRNA (PMID 35412187)
- [the compound co-treated with Benzo(a)pyrene] results in decreased expression of IRF8 mRNA (PMID 35412187)
- [the compound co-treated with Benzo(a)pyrene] results in decreased expression of ITGAE.1 mRNA (PMID 35412187)
- [the compound co-treated with Benzo(a)pyrene] results in decreased expression of ITGB2 mRNA (PMID 35412187)
- [the compound co-treated with Benzo(a)pyrene] results in decreased expression of KCNK9 mRNA (PMID 35412187)
- Folic Acid inhibits the reaction [the compound results in decreased expression of KDR mRNA] (PMID 32369106)
- [the compound co-treated with Benzo(a)pyrene] results in decreased expression of KERA mRNA (PMID 35412187)
- [the compound co-treated with Benzo(a)pyrene] results in increased expression of KLF2A mRNA (PMID 35412187)
- [the compound co-treated with Benzo(a)pyrene] results in increased expression of KLHL38B mRNA (PMID 35412187)
- [the compound co-treated with Benzo(a)pyrene] results in increased expression of KLHL42 mRNA (PMID 35412187)
- [the compound co-treated with Benzo(a)pyrene] results in increased expression of KRT1-19D mRNA (PMID 35412187)
- [the compound co-treated with Benzo(a)pyrene] results in decreased expression of KRT1-19E mRNA (PMID 35412187)
- [the compound co-treated with Benzo(a)pyrene] results in decreased expression of LCP2A mRNA (PMID 35412187)
- [the compound co-treated with Benzo(a)pyrene] results in increased expression of LDHA mRNA (PMID 35412187)
- [the compound co-treated with Benzo(a)pyrene] results in decreased expression of LECT2L mRNA (PMID 35412187)
- [the compound co-treated with Benzo(a)pyrene] results in decreased expression of LGALS1L1 mRNA (PMID 35412187)
- [the compound co-treated with Benzo(a)pyrene] results in decreased expression of LGALS2A mRNA (PMID 35412187)
- [the compound co-treated with Benzo(a)pyrene] results in decreased expression of LGALS9L1 mRNA (PMID 35412187)
- [the compound co-treated with Benzo(a)pyrene] results in increased expression of LIPG mRNA (PMID 35412187)
- [the compound co-treated with Benzo(a)pyrene] results in increased expression of LONRF1 mRNA (PMID 35412187)
- [the compound co-treated with Benzo(a)pyrene] results in increased expression of LRIT2 mRNA (PMID 35412187)
- [the compound co-treated with Benzo(a)pyrene] results in increased expression of LRRC58A mRNA (PMID 35412187)
- [the compound co-treated with Benzo(a)pyrene] results in increased expression of LRRC58B mRNA (PMID 35412187)
- [the compound co-treated with Benzo(a)pyrene] results in decreased expression of LY6M2 mRNA (PMID 35412187)
- [the compound co-treated with Benzo(a)pyrene] results in increased expression of LZTS3B mRNA (PMID 35412187)
- [the compound co-treated with Benzo(a)pyrene] results in decreased expression of MARCO mRNA (PMID 35412187)
- MED12 protein affects the susceptibility to the compound (PMID 23342055)
- [the compound co-treated with Benzo(a)pyrene] results in decreased expression of MFAP4 mRNA (PMID 35412187)
- [the compound co-treated with Benzo(a)pyrene] results in decreased expression of MFAP4.2 mRNA (PMID 35412187)
- [the compound co-treated with Benzo(a)pyrene] results in increased expression of MGST3B mRNA (PMID 35412187)
- [the compound co-treated with Benzo(a)pyrene] results in increased expression of MIOX mRNA (PMID 35412187)
- [the compound co-treated with Benzo(a)pyrene] results in decreased expression of MOGAT3B mRNA (PMID 35412187)
- [the compound co-treated with Benzo(a)pyrene] results in decreased expression of MOXD1 mRNA (PMID 35412187)
- [the compound co-treated with Benzo(a)pyrene] results in decreased expression of MPEG1.1 mRNA (PMID 35412187)
- [the compound co-treated with Benzo(a)pyrene] results in decreased expression of MPEG1.2 mRNA (PMID 35412187)
- [the compound co-treated with Benzo(a)pyrene] results in increased expression of MSMO1 mRNA (PMID 35412187)
- [the compound co-treated with Benzo(a)pyrene] results in increased expression of MSRB1B mRNA (PMID 35412187)
- [the compound co-treated with Benzo(a)pyrene] results in increased expression of MSRB3 mRNA (PMID 35412187)
- [the compound co-treated with Benzo(a)pyrene] results in increased expression of MUC13B mRNA (PMID 35412187)
- [the compound co-treated with Benzo(a)pyrene] results in increased expression of MUSTN1B mRNA (PMID 35412187)
- [the compound co-treated with Benzo(a)pyrene] results in decreased expression of MXC mRNA (PMID 35412187)
- Folic Acid inhibits the reaction [the compound results in decreased expression of MYB mRNA] (PMID 32369106)
- [the compound co-treated with Benzo(a)pyrene] results in decreased expression of MYLPFB mRNA (PMID 35412187)
- [the compound co-treated with Benzo(a)pyrene] results in decreased expression of MYO1F mRNA (PMID 35412187)
- [the compound co-treated with Benzo(a)pyrene] results in increased expression of MYO3A mRNA (PMID 35412187)
- [the compound co-treated with Benzo(a)pyrene] results in increased expression of MYOZ3A mRNA (PMID 35412187)
- [the compound co-treated with Benzo(a)pyrene] results in decreased expression of NCALDB mRNA (PMID 35412187)
- [the compound co-treated with Benzo(a)pyrene] results in decreased expression of NCF1 mRNA (PMID 35412187)
- [the compound co-treated with Benzo(a)pyrene] results in decreased expression of NCKAP1L mRNA (PMID 35412187)
- [the compound co-treated with Benzo(a)pyrene] results in increased expression of NDRG1B mRNA (PMID 35412187)
- [the compound co-treated with Benzo(a)pyrene] results in increased expression of NDUFV1 mRNA (PMID 35412187)
- [the compound co-treated with Benzo(a)pyrene] results in increased expression of NEIL1 mRNA (PMID 35412187)
- Folic Acid inhibits the reaction [the compound results in decreased expression of NEUROG1 mRNA] (PMID 32369106)
- [the compound co-treated with Benzo(a)pyrene] results in increased expression of NFE2L1A mRNA (PMID 35412187)
- [2-methyl-2H-pyrazole-3-carboxylic acid (2-methyl-4-o-tolylazophenyl)amide inhibits the reaction [the compound co-treated with Benzo(a)pyrene]] which results in increased expression of NFE2L2 mRNA (PMID 35412187)
- [the compound co-treated with Benzo(a)pyrene] results in increased expression of NFIL3 mRNA (PMID 35412187)
- [the compound co-treated with Benzo(a)pyrene] results in increased expression of NFIL3-2 mRNA (PMID 35412187)
- [the compound co-treated with Benzo(a)pyrene] results in increased expression of NFIL3-6 mRNA (PMID 35412187)
- [the compound co-treated with Benzo(a)pyrene] results in increased expression of NFS1 mRNA (PMID 35412187)
- [the compound co-treated with Benzo(a)pyrene] results in decreased expression of NMI mRNA (PMID 35412187)
- [the compound co-treated with Benzo(a)pyrene] results in increased expression of NOS2A mRNA (PMID 35412187)
- [the compound co-treated with Benzo(a)pyrene] results in increased expression of NPAS2 mRNA (PMID 35412187)
- [the compound co-treated with Benzo(a)pyrene] results in decreased expression of NPAS4A mRNA (PMID 35412187)
- [2-methyl-2H-pyrazole-3-carboxylic acid (2-methyl-4-o-tolylazophenyl)amide inhibits the reaction [the compound co-treated with Benzo(a)pyrene]] which results in increased expression of NQO1 mRNA (PMID 35412187)
- [the compound co-treated with Benzo(a)pyrene] results in increased expression of NQO1 mRNA (PMID 35412187)
- [the compound co-treated with Benzo(a)pyrene] results in increased expression of NR0B2A mRNA (PMID 35412187)
- [the compound co-treated with Benzo(a)pyrene] results in increased expression of NR1D2A mRNA (PMID 35412187)
- [the compound co-treated with Benzo(a)pyrene] results in decreased expression of NR1D4B mRNA (PMID 35412187)
- [the compound co-treated with Benzo(a)pyrene] results in increased expression of NUAK1A mRNA (PMID 35412187)
- [the compound co-treated with Benzo(a)pyrene] results in increased expression of OCIAD2 mRNA (PMID 35412187)
- [the compound co-treated with Benzo(a)pyrene] results in increased expression of OPN3 mRNA (PMID 35412187)
- [the compound co-treated with Benzo(a)pyrene] results in increased expression of OPN4.1 mRNA (PMID 35412187)
- [the compound co-treated with Benzo(a)pyrene] results in increased expression of OPN6B mRNA (PMID 35412187)
- [the compound co-treated with Benzo(a)pyrene] results in decreased expression of OSR1 mRNA (PMID 35412187)
- [the compound co-treated with Benzo(a)pyrene] results in decreased expression of OSR2 mRNA (PMID 35412187)
- [the compound co-treated with Benzo(a)pyrene] results in increased expression of OXCT1B mRNA (PMID 35412187)
- [the compound co-treated with Benzo(a)pyrene] results in increased expression of OXGR1A.1 mRNA (PMID 35412187)
- [the compound co-treated with Benzo(a)pyrene] results in increased expression of P3H1 mRNA (PMID 35412187)
- [the compound co-treated with Benzo(a)pyrene] results in increased expression of PARLA mRNA (PMID 35412187)
- [the compound co-treated with arachidonyl-2-chloroethylamide] results in decreased expression of PAX6A protein (PMID 30648819)
- Rimonabant inhibits the reaction [[the compound co-treated with arachidonyl-2-chloroethylamide] results in decreased expression of PAX6A protein] (PMID 30648819)
- [the compound co-treated with Benzo(a)pyrene] results in increased expression of PCSK1 mRNA (PMID 35412187)
- [the compound co-treated with Benzo(a)pyrene] results in increased expression of PCXB mRNA (PMID 35412187)
- [the compound co-treated with Benzo(a)pyrene] results in decreased expression of PDE6GA mRNA (PMID 35412187)
- [the compound co-treated with Benzo(a)pyrene] results in increased expression of PDK2A mRNA (PMID 35412187)
- [the compound co-treated with Benzo(a)pyrene] results in increased expression of PDK2B mRNA (PMID 35412187)
- [the compound co-treated with Benzo(a)pyrene] results in decreased expression of PER1A mRNA (PMID 35412187)
- [the compound co-treated with Benzo(a)pyrene] results in increased expression of PER2 mRNA (PMID 35412187)
- [the compound co-treated with Benzo(a)pyrene] results in increased expression of PFKFB3 mRNA (PMID 35412187)
- [the compound co-treated with Benzo(a)pyrene] results in increased expression of PHYH mRNA (PMID 35412187)
- [the compound co-treated with Benzo(a)pyrene] results in increased expression of PIM3 mRNA (PMID 35412187)
- [the compound co-treated with Benzo(a)pyrene] results in increased expression of PKHD1L1 mRNA (PMID 35412187)
- [the compound co-treated with Benzo(a)pyrene] results in decreased expression of PLEKHS1 mRNA (PMID 35412187)
- [the compound co-treated with Benzo(a)pyrene] results in decreased expression of PLXNC1 mRNA (PMID 35412187)
- [the compound co-treated with Benzo(a)pyrene] results in increased expression of PNP5A mRNA (PMID 35412187)
- [the compound co-treated with Benzo(a)pyrene] results in increased expression of PNPLA2 mRNA (PMID 35412187)
- [the compound co-treated with Benzo(a)pyrene] results in increased expression of PPARGC1B mRNA (PMID 35412187)
- [the compound co-treated with Benzo(a)pyrene] results in increased expression of PPM1NA mRNA (PMID 35412187)
- [the compound co-treated with Benzo(a)pyrene] results in increased expression of PPP1R14C mRNA (PMID 35412187)
- [the compound co-treated with Benzo(a)pyrene] results in increased expression of PPP1R27B mRNA (PMID 35412187)
- [the compound co-treated with Benzo(a)pyrene] results in decreased expression of PPRC1 mRNA (PMID 35412187)
- [Deferoxamine inhibits the reaction [the compound co-treated with Benzo(a)pyrene]] which results in increased expression of PRDX1 mRNA (PMID 35412187)
- [the compound co-treated with Benzo(a)pyrene] results in increased expression of PRDX1 mRNA (PMID 35412187)
- [the compound co-treated with Benzo(a)pyrene] results in decreased expression of PRDX2 mRNA (PMID 35412187)
- [the compound co-treated with Benzo(a)pyrene] results in increased expression of PRDX6 mRNA (PMID 35412187)
- [the compound co-treated with Benzo(a)pyrene] results in increased expression of PRKCHB mRNA (PMID 35412187)
- [the compound co-treated with Benzo(a)pyrene] results in increased expression of PRODHB mRNA (PMID 35412187)
- [the compound co-treated with Benzo(a)pyrene] results in increased expression of PROM1B mRNA (PMID 35412187)
- [the compound co-treated with Benzo(a)pyrene] results in increased expression of PRRG3 mRNA (PMID 35412187)
- [the compound co-treated with Benzo(a)pyrene] results in increased expression of PRSS60.2 mRNA (PMID 35412187)
- [the compound co-treated with Benzo(a)pyrene] results in increased expression of PRXL2B mRNA (PMID 35412187)
- [the compound co-treated with Benzo(a)pyrene] results in decreased expression of PSIP1B mRNA (PMID 35412187)
- [the compound co-treated with Benzo(a)pyrene] results in decreased expression of PSMA6L mRNA (PMID 35412187)
- [the compound co-treated with Benzo(a)pyrene] results in decreased expression of PSME1 mRNA (PMID 35412187)
- [the compound co-treated with Benzo(a)pyrene] results in increased expression of PTGDSB.1 mRNA (PMID 35412187)
- [the compound co-treated with Benzo(a)pyrene] results in increased expression of PTGDSB.2 mRNA (PMID 35412187)
- [the compound co-treated with Benzo(a)pyrene] results in increased expression of PTGESL mRNA (PMID 35412187)
- [the compound co-treated with Benzo(a)pyrene] results in increased expression of PVALB8 mRNA (PMID 35412187)
- [the compound co-treated with Benzo(a)pyrene] results in increased expression of RAD54L2 mRNA (PMID 35412187)
- [the compound co-treated with Benzo(a)pyrene] results in increased expression of RCAN2 mRNA (PMID 35412187)
- [the compound co-treated with Benzo(a)pyrene] results in decreased expression of RDH8B mRNA (PMID 35412187)
- [Dietary Fats co-treated with the compound co-treated with Diethylhexyl Phthalate] affects the expression of RELA mRNA (PMID 33022287)
- [the compound co-treated with Benzo(a)pyrene] results in increased expression of RETSAT mRNA (PMID 35412187)
- [the compound co-treated with Benzo(a)pyrene] results in increased expression of RGRA mRNA (PMID 35412187)
- [the compound co-treated with Benzo(a)pyrene] results in decreased expression of RHCGA mRNA (PMID 35412187)
- [the compound co-treated with Benzo(a)pyrene] results in increased expression of RHCGL1 mRNA (PMID 35412187)
- [the compound co-treated with Benzo(a)pyrene] results in decreased expression of RIPK4 mRNA (PMID 35412187)

Compound: Ethanol (MeSH D000431)
